Neosynthesis of the kynurenine pathway metabolites KYNA and 3‐HK from their common bioprecursor kynurenine
Functional Impairments in Learning and Signal Propagation Following Prenatal Kynurenine Treatment in Mice. Sarah Beggiato, et al. Eur J Neurosci. 2025 Jul 10;62(1). PMC12245738, F1

(A) Neosynthesis of the kynurenine pathway metabolites KYNA and 3‐HK from their common bioprecursor kynurenine. (B) Summary of the experimental design of the study. EKyn, embryonic kynurenine treatment
